A KEGG ortholog group

Functional classification
KEGG Orthology (KO) > Brite Hierarchies > Protein families: genetic information processing > Ribosome biogenesis
Enzymes > 2. Transferases > 2.1  Transferring one-carbon groups > 2.1.1  Methyltransferases > 2.1.1.177  this ortholog
Ribosome biogenesis > Prokaryotic type > rRNA modification factors > 23S rRNA modification factors

The ortholog described above: 23S rRNA (pseudouridine1915-N3)-methyltransferase
KEGG ortholog K00783
Symbol: rlmH
EC: 2.1.1.177

Genes in model organisms
Arabidopsis thaliana (thale cress): AT5G10620
Escherichia coli K-12 MG1655: rlmH
Bacillus subtilis subsp. subtilis 168: yydA
Oryza sativa japonica (Japanese rice): 4336921
Pseudomonas aeruginosa PAO1: PA4004

Cross-references
COG: COG1576
GO: 0070038

References
Purta E et al. YbeA is the m3Psi methyltransferase RlmH that targets nucleotide 1915 in 23S rRNA. RNA 14:2234-44 (2008) PMID:18755835
